The enriched PI3K/AKT signaling pathway for DA neuron
Comparison between dopaminergic and non-dopaminergic neurons in the VTA following chronic nicotine exposure during pregnancy. Renee F. Keller, et al. Sci Rep. 2019;9:445. PMC6345743, F4

The enriched PI3K/AKT signaling pathway for DA neuron. There are five points indicating putative miRNA regulation of this signaling pathway based on the significant alteration of DEGs in the DA neuron (p < 0.01) and the miRNA targeting of this pathway (p ≪ 0.0001).
